Receptor: Tspan10
Organism: Mus musculus
Protein name: Tetraspanin-10

Ligands in cell-cell communication lists:
- Adam10 (Disintegrin and metalloproteinase domain-containing protein 10): listed by CellTalkDB, LIANA mouse consensus; PMID 30013551